CellML model, repository CardiacModelling/APD90_ex_vivo_vs_in_silico: A novel computational model of the human ventricular action potential and Ca transient

Publication: PMID 19835882

This CellML model is part of a CellML 1.1 model, this segment contains all the model equations describing cellular species. It is imported by smaller CellML models which describe different voltage protocols, and does not run as a standalone model. The units are consistent throughout.
ABSTRACT: We have developed a detailed mathematical model for Ca handling and ionic currents in the human ventricular myocyte. Our aims were to: (1) simulate basic excitation-contraction coupling phenomena; (2) use realistic repolarizing K current densities; (3) reach steady-state. The model relies on the framework of the rabbit myocyte model previously developed by our group, with subsarcolemmal and junctional compartments where ion channels sense higher [Ca] vs. bulk cytosol. Ion channels and transporters have been modeled on the basis of the most recent experimental data from human ventricular myocytes. Rapidly and slowly inactivating components of I(to) have been formulated to differentiate between endocardial and epicardial myocytes. Transmural gradients of Ca handling proteins and Na pump were also simulated. The model has been validated against a wide set of experimental data including action potential duration (APD) adaptation and restitution, frequency-dependent increase in Ca transient peak and [Na](i). Interestingly, Na accumulation at fast heart rate is a major determinant of APD shortening, via outward shifts in Na pump and Na-Ca exchange currents. We investigated the effects of blocking K currents on APD and repolarization reserve: I(Ks) block does not affect the former and slightly reduces the latter; I(K1) blockade modestly increases APD and more strongly reduces repolarization reserve; I(Kr) blockers significantly prolong APD, an effect exacerbated as pacing frequency is decreased, in good agreement with experimental results in human myocytes. We conclude that this model provides a useful framework to explore excitation-contraction coupling mechanisms and repolarization abnormalities at the single myocyte level.
The original paper reference is cited below:
A novel computational model of the human ventricular action potential and Ca transient, Eleonora Grandi, Francesco S. Pasqualini, Donald M. Bers, 2010, Journal of Molecular and Cellular Cardiology, volume 48, 112-121. PubMed ID: 19835882

Component drug
  values: ical_rescale = 1, ikr_rescale = 1
Component parameters
  epi = 1
  R = 8314
  Frdy = 96485
  Temp = 310
  FoRT = Frdy / (R * Temp)
  Cmem = 1.381e-10
  Qpow = (Temp - 310) / 10
  cellLength = 100
  cellRadius = 10.25
  junctionLength = 0.16
  junctionRadius = 0.015
  distSLcyto = 0.45
  distJuncSL = 0.5
  DcaJuncSL = 1.64e-06
  DcaSLcyto = 1.22e-06
  DnaJuncSL = 1.09e-05
  DnaSLcyto = 1.79e-05
  Vcell = pi * cellRadius^2 * cellLength * 1e-15
  Vmyo = 0.65 * Vcell
  Vsr = 0.035 * Vcell
  Vsl = 0.02 * Vcell
  Vjunc = 0.0539 * 0.01 * Vcell
  SAjunc = 20150 * pi * 2 * junctionLength * junctionRadius
  SAsl = pi * 2 * cellRadius * cellLength
  J_ca_juncsl = 8.2413e-13
  J_ca_slmyo = 3.2743e-12
  J_na_juncsl = 1.8313e-14
  J_na_slmyo = 1.6386e-12
  Fjunc = 0.11
  Fsl = 1 - Fjunc
  Fjunc_CaL = 0.9
  Fsl_CaL = 1 - Fjunc_CaL
  Cli = 15
  Clo = 150
  Ko = 5.4
  Nao = 140
  Cao = 1.8
  Mgi = 1
  ena_junc = 1 / FoRT * ln(Nao / Na_j)
  ena_sl = 1 / FoRT * ln(Nao / Na_sl)
  ek = 1 / FoRT * ln(Ko / K_i)
  eca_junc = 1 / FoRT / 2 * ln(Cao / Ca_j)
  eca_sl = 1 / FoRT / 2 * ln(Cao / Ca_sl)
  ecl = 1 / FoRT * ln(Cli / Clo)
  GNa = 23
  GNaB = 0.000597
  IbarNaK = 1 * 1.8
  KmNaip = 11
  KmKo = 1.5
  Q10NaK = 1.63
  Q10KmNai = 1.39
  pNaK = 0.01833
  gkp = 2 * 0.001
  GClCa = 0.5 * 0.109625
  GClB = 1 * 0.009
  KdClCa = 0.1
  pNa = 1.06 * 0.5 * 1.5e-08 * ical_rescale
  pCa = 1.06 * 0.5 * 0.00054 * ical_rescale
  pK = 1.06 * 0.5 * 2.7e-07 * ical_rescale
  Q10CaL = 1.8
  IbarNCX = 1 * 4.5
  KmCai = 0.00359
  KmCao = 1.3
  KmNai = 12.29
  KmNao = 87.5
  ksat = 0.32
  nu = 0.27
  Kdact = 0.00015
  Q10NCX = 1.57
  IbarSLCaP = 0.0673
  KmPCa = 0.0005
  GCaB = 0.0005513
  Q10SLCaP = 2.35
  Q10SRCaP = 2.6
  Vmax_SRCaP = 0.0053114
  Kmf = 0.000246
  Kmr = 1.7
  hillSRCaP = 1.787
  ks = 25
  koCa = 10
  kom = 0.06
  kiCa = 0.5
  kim = 0.005
  ec50SR = 0.45
  Bmax_Naj = 7.561
  Bmax_Nasl = 1.65
  koff_na = 0.001
  kon_na = 0.0001
  Bmax_TnClow = 0.07
  koff_tncl = 0.0196
  kon_tncl = 32.7
  Bmax_TnChigh = 0.14
  koff_tnchca = 3.2e-05
  kon_tnchca = 2.37
  koff_tnchmg = 0.00333
  kon_tnchmg = 0.003
  Bmax_CaM = 0.024
  koff_cam = 0.238
  kon_cam = 34
  Bmax_myosin = 0.14
  koff_myoca = 0.00046
  kon_myoca = 13.8
  koff_myomg = 5.7e-05
  kon_myomg = 0.0157
  Bmax_SR = 19 * 0.0009
  koff_sr = 0.06
  kon_sr = 100
  Bmax_SLlowsl = 0.0374 * Vmyo / Vsl
  Bmax_SLlowj = 0.0046 * Vmyo / Vjunc * 0.1
  koff_sll = 1.3
  kon_sll = 100
  Bmax_SLhighsl = 0.0134 * Vmyo / Vsl
  Bmax_SLhighj = 0.00165 * Vmyo / Vjunc * 0.1
  koff_slh = 0.03
  kon_slh = 100
  Bmax_Csqn = 0.14 * Vmyo / Vsr
  koff_csqn = 65
  kon_csqn = 100
Component I_Na
  values: m = 0.00140563, h = 0.9867, j = 0.991562
  mss = 1 / (1 + exp((-(56.86 + V_m)) / 9.03))^2
  taum = 0.1292 * exp(-((V_m + 45.79) / 15.54)^2) + 0.06487 * exp(-((V_m - 4.823) / 51.12)^2)
  ah = {0 if V_m >= -40; otherwise 0.057 * exp((-(V_m + 80)) / 6.8)}
  bh = {0.77 / (0.13 * (1 + exp((-(V_m + 10.66)) / 11.1))) if V_m >= -40; otherwise 2.7 * exp(0.079 * V_m) + 310000 * exp(0.3485 * V_m)}
  tauh = 1 / (ah + bh)
  hss = 1 / (1 + exp((V_m + 71.55) / 7.43))^2
  aj = {0 if V_m >= -40; otherwise ((-25428) * exp(0.2444 * V_m) - 6.948e-06 * exp((-0.04391) * V_m)) * (V_m + 37.78) / (1 + exp(0.311 * (V_m + 79.23)))}
  bj = {0.6 * exp(0.057 * V_m) / (1 + exp((-0.1) * (V_m + 32))) if V_m >= -40; otherwise 0.02424 * exp((-0.01052) * V_m) / (1 + exp((-0.1378) * (V_m + 40.14)))}
  tauj = 1 / (aj + bj)
  jss = 1 / (1 + exp((V_m + 71.55) / 7.43))^2
  d(m)/dtime = (mss - m) / taum
  d(h)/dtime = (hss - h) / tauh
  d(j)/dtime = (jss - j) / tauj
  I_Na_junc = Fjunc * GNa * m^3 * h * j * (V_m - ena_junc)
  I_Na_sl = Fsl * GNa * m^3 * h * j * (V_m - ena_sl)
  I_Na = I_Na_junc + I_Na_sl
Component I_NaL
  values: mtV1 = 11.64 mV, mtV2 = 34.77 mV, mtD1 = 6.765, mtD2 = 8.552, mtV3 = 77.42 mV, mtV4 = 5.955 mV, mL = 0, hL = 1, thL = 200 msec, GNaL_b = 0.0075 mS per uF, rescale = 3.4
  mLss = 1 / (1 + exp((-(V_m + 42.85)) / 5.264))
  tmL = 1 / (mtD1 * exp((V_m + mtV1) / mtV2) + mtD2 * exp((-(V_m + mtV3)) / mtV4))
  d(mL)/dtime = (mLss - mL) / tmL
  hLss = 1 / (1 + exp((V_m + 87.61) / 7.488))
  d(hL)/dtime = (hLss - hL) / thL
  GNaL = {rescale * GNaL_b * 0.6 if epi = 1; otherwise rescale * GNaL_b}
  I_NaL = GNaL * (V_m - ena_sl) * mL * hL
Component I_NaBK
  I_nabk_junc = Fjunc * GNaB * (V_m - ena_junc)
  I_nabk_sl = Fsl * GNaB * (V_m - ena_sl)
  I_nabk = I_nabk_junc + I_nabk_sl
Component I_NaK
  values: rescale = 4.93
  sigma = (exp(Nao / 67.3) - 1) / 7
  fnak = 1 / (1 + 0.1245 * exp((-0.1) * V_m * FoRT) + 0.0365 * sigma * exp((-V_m) * FoRT))
  I_nak_junc = rescale * Fjunc * IbarNaK * fnak * Ko / (1 + (KmNaip / Na_j)^4) / (Ko + KmKo)
  I_nak_sl = rescale * Fsl * IbarNaK * fnak * Ko / (1 + (KmNaip / Na_sl)^4) / (Ko + KmKo)
  I_nak = I_nak_junc + I_nak_sl
Component I_Kr
  values: x_kr = 0.00864139, rescale = 4.28
  gkr = rescale * 0.035 * sqrt(Ko / 5.4)
  xrss = 1 / (1 + exp((-(V_m + 10)) / 5))
  tauxr = 550 / (1 + exp((-22 - V_m) / 9)) * 6 / (1 + exp((V_m - (-11)) / 9)) + 230 / (1 + exp((V_m - (-40)) / 20))
  d(x_kr)/dtime = (xrss - x_kr) / tauxr
  rkr = 1 / (1 + exp((V_m + 74) / 24))
  I_kr = gkr * ikr_rescale * x_kr * rkr * (V_m - ek)
Component I_Kp
  kp_kp = 1 / (1 + exp(7.488 - V_m / 5.98))
  I_kp_junc = Fjunc * gkp * kp_kp * (V_m - ek)
  I_kp_sl = Fsl * gkp * kp_kp * (V_m - ek)
  I_kp = I_kp_junc + I_kp_sl
Component I_Ks
  values: x_ks = 0.00541203, rescale = 25.02
  eks = 1 / FoRT * ln((Ko + pNaK * Nao) / (K_i + pNaK * Na_i))
  gks_junc = rescale * 0.0035
  gks_sl = rescale * 0.0035
  xsss = 1 / (1 + exp((-(V_m + 3.8)) / 14.25))
  tauxs = 990.1 / (1 + exp((-(V_m + 2.436)) / 14.12))
  d(x_ks)/dtime = (xsss - x_ks) / tauxs
  I_ks_junc = Fjunc * gks_junc * x_ks^2 * (V_m - eks)
  I_ks_sl = Fsl * gks_sl * x_ks^2 * (V_m - eks)
  I_ks = I_ks_junc + I_ks_sl
Component I_to
  values: x_to_s = 0.00405157, y_to_s = 0.994551, x_to_f = 0.00405157, y_to_f = 0.994551
  GtoSlow = {1 * 0.13 * 0.12 if epi = 1; otherwise 0.13 * 0.3 * 0.964}
  GtoFast = {1 * 0.13 * 0.88 if epi = 1; otherwise 0.13 * 0.3 * 0.036}
  xtoss = 1 / (1 + exp((-(V_m - 19)) / 13))
  ytoss = 1 / (1 + exp((V_m + 19.5) / 5))
  tauxtos = 9 / (1 + exp((V_m + 3) / 15)) + 0.5
  tauytos = 800 / (1 + exp((V_m + 60) / 10)) + 30
  d(x_to_s)/dtime = (xtoss - x_to_s) / tauxtos
  d(y_to_s)/dtime = (ytoss - y_to_s) / tauytos
  I_tos = GtoSlow * x_to_s * y_to_s * (V_m - ek)
  tauxtof = 8.5 * exp(-((V_m + 45) / 50)^2) + 0.5
  tauytof = 85 * exp((-(V_m + 40)^2) / 220) + 7
  d(x_to_f)/dtime = (xtoss - x_to_f) / tauxtof
  d(y_to_f)/dtime = (ytoss - y_to_f) / tauytof
  I_tof = GtoFast * x_to_f * y_to_f * (V_m - ek)
  I_to = I_tos + I_tof
Component I_Ki
  aki = 1.02 / (1 + exp(0.2385 * (V_m - ek - 59.215)))
  bki = (0.49124 * exp(0.08032 * (V_m + 5.476 - ek)) + exp(0.06175 * (V_m - ek - 594.31))) / (1 + exp((-0.5143) * (V_m - ek + 4.753)))
  kiss = aki / (aki + bki)
  I_ki = 1 * 0.35 * sqrt(Ko / 5.4) * kiss * (V_m - ek)
Component I_ClCa
  I_ClCa_junc = Fjunc * GClCa / (1 + KdClCa / Ca_j) * (V_m - ecl)
  I_ClCa_sl = Fsl * GClCa / (1 + KdClCa / Ca_sl) * (V_m - ecl)
  I_ClCa = I_ClCa_junc + I_ClCa_sl
  I_Clbk = GClB * (V_m - ecl)
Component I_Ca
  values: d = 7.17566e-06, f = 1.00068, f_Ca_Bj = 0.0242199, f_Ca_Bsl = 0.0145261
  fss = 1 / (1 + exp((V_m + 35) / 9)) + 0.6 / (1 + exp((50 - V_m) / 20))
  dss = 1 / (1 + exp((-(V_m + 5)) / 6))
  taud = 1 * dss * (1 - exp((-(V_m + 5)) / 6)) / (0.035 * (V_m + 5))
  tauf = 1 / (0.0197 * exp(-(0.0337 * (V_m + 14.5))^2) + 0.02)
  d(d)/dtime = (dss - d) / taud
  d(f)/dtime = (fss - f) / tauf
  d(f_Ca_Bj)/dtime = 1.7 * Ca_j / 1 * (1 - f_Ca_Bj) - 0.0119 * f_Ca_Bj
  d(f_Ca_Bsl)/dtime = 1.7 * Ca_sl / 1 * (1 - f_Ca_Bsl) - 0.0119 * f_Ca_Bsl
  fcaCaMSL = 0
  fcaCaj = 0
  ibarca_j = pCa * 4 * V_m * Frdy * FoRT * (0.341 * Ca_j * exp(2 * V_m * FoRT) - 0.341 * Cao) / (exp(2 * V_m * FoRT) - 1)
  ibarca_sl = pCa * 4 * V_m * Frdy * FoRT * (0.341 * Ca_sl * exp(2 * V_m * FoRT) - 0.341 * Cao) / (exp(2 * V_m * FoRT) - 1)
  ibark = pK * V_m * Frdy * FoRT * (0.75 * K_i * exp(V_m * FoRT) - 0.75 * Ko) / (exp(V_m * FoRT) - 1)
  ibarna_j = pNa * V_m * Frdy * FoRT * (0.75 * Na_j * exp(V_m * FoRT) - 0.75 * Nao) / (exp(V_m * FoRT) - 1)
  ibarna_sl = pNa * V_m * Frdy * FoRT * (0.75 * Na_sl * exp(V_m * FoRT) - 0.75 * Nao) / (exp(V_m * FoRT) - 1)
  I_Ca_junc = Fjunc_CaL * ibarca_j * d * f * (1 - f_Ca_Bj + fcaCaj) * Q10CaL^Qpow * 0.45 * 1
  I_Ca_sl = Fsl_CaL * ibarca_sl * d * f * (1 - f_Ca_Bsl + fcaCaMSL) * Q10CaL^Qpow * 0.45 * 1
  I_Ca = I_Ca_junc + I_Ca_sl
  I_CaK = ibark * d * f * (Fjunc_CaL * (fcaCaj + 1 - f_Ca_Bj) + Fsl_CaL * (fcaCaMSL + 1 - f_Ca_Bsl)) * Q10CaL^Qpow * 0.45 * 1
  I_CaNa_junc = Fjunc_CaL * ibarna_j * d * f * (1 - f_Ca_Bj + fcaCaj) * Q10CaL^Qpow * 0.45 * 1
  I_CaNa_sl = Fsl_CaL * ibarna_sl * d * f * (1 - f_Ca_Bsl + fcaCaMSL) * Q10CaL^Qpow * 0.45 * 1
  I_CaNa = I_CaNa_junc + I_CaNa_sl
  I_Catot = I_Ca + I_CaK + I_CaNa
Component I_NCX
  Ka_junc = 1 / (1 + (Kdact / Ca_j)^2)
  Ka_sl = 1 / (1 + (Kdact / Ca_sl)^2)
  s1_junc = exp(nu * V_m * FoRT) * Na_j^3 * Cao
  s1_sl = exp(nu * V_m * FoRT) * Na_sl^3 * Cao
  s2_junc = exp((nu - 1) * V_m * FoRT) * Nao^3 * Ca_j
  s3_junc = KmCai * Nao^3 * (1 + (Na_j / KmNai)^3) + KmNao^3 * Ca_j * (1 + Ca_j / KmCai) + KmCao * Na_j^3 + Na_j^3 * Cao + Nao^3 * Ca_j
  s2_sl = exp((nu - 1) * V_m * FoRT) * Nao^3 * Ca_sl
  s3_sl = KmCai * Nao^3 * (1 + (Na_sl / KmNai)^3) + KmNao^3 * Ca_sl * (1 + Ca_sl / KmCai) + KmCao * Na_sl^3 + Na_sl^3 * Cao + Nao^3 * Ca_sl
  I_ncx_junc = 3.69 * Fjunc * IbarNCX * Q10NCX^Qpow * Ka_junc * (s1_junc - s2_junc) / s3_junc / (1 + ksat * exp((nu - 1) * V_m * FoRT))
  I_ncx_sl = 3.69 * Fsl * IbarNCX * Q10NCX^Qpow * Ka_sl * (s1_sl - s2_sl) / s3_sl / (1 + ksat * exp((nu - 1) * V_m * FoRT))
  I_ncx = I_ncx_junc + I_ncx_sl
Component I_PCa
  I_pca_junc = Fjunc * Q10SLCaP^Qpow * IbarSLCaP * Ca_j^1.6 / (KmPCa^1.6 + Ca_j^1.6)
  I_pca_sl = Fsl * Q10SLCaP^Qpow * IbarSLCaP * Ca_sl^1.6 / (KmPCa^1.6 + Ca_sl^1.6)
  I_pca = I_pca_junc + I_pca_sl
Component I_CaBK
  I_cabk_junc = Fjunc * GCaB * (V_m - eca_junc)
  I_cabk_sl = Fsl * GCaB * (V_m - eca_sl)
  I_cabk = I_cabk_junc + I_cabk_sl
Component SR_Fluxes
  values: Ry_Rr = 0.888433 mM, Ry_Ro = 8.15663e-07 mM, Ry_Ri = 1.02427e-07 mM
  MaxSR = 15
  MinSR = 1
  kCaSR = MaxSR - (MaxSR - MinSR) / (1 + (ec50SR / Ca_sr)^2.5)
  koSRCa = koCa / kCaSR
  kiSRCa = kiCa * kCaSR
  RI = 1 - Ry_Rr - Ry_Ro - Ry_Ri
  d(Ry_Rr)/dtime = kim * RI - kiSRCa * Ca_j * Ry_Rr - (koSRCa * Ca_j^2 * Ry_Rr - kom * Ry_Ro)
  d(Ry_Ro)/dtime = koSRCa * Ca_j^2 * Ry_Rr - kom * Ry_Ro - (kiSRCa * Ca_j * Ry_Ro - kim * Ry_Ri)
  d(Ry_Ri)/dtime = kiSRCa * Ca_j * Ry_Ro - kim * Ry_Ri - (kom * Ry_Ri - koSRCa * Ca_j^2 * RI)
  J_SRCarel = ks * Ry_Ro / 1 * (Ca_sr - Ca_j)
  J_serca = Q10SRCaP^Qpow * Vmax_SRCaP * ((Ca_i / Kmf)^hillSRCaP - (Ca_sr / Kmr)^hillSRCaP) / (1 + (Ca_i / Kmf)^hillSRCaP + (Ca_sr / Kmr)^hillSRCaP)
  J_SRleak = 5.348e-06 * (Ca_sr - Ca_j)
Component Na_Buffers
  values: Na_Bj = 3.53989 mM, Na_Bsl = 0.772085 mM
  d(Na_Bj)/dtime = dNa_Bj_dt
  dNa_Bj_dt = kon_na * Na_j * (Bmax_Naj - Na_Bj) - koff_na * Na_Bj
  d(Na_Bsl)/dtime = dNa_Bsl_dt
  dNa_Bsl_dt = kon_na * Na_sl * (Bmax_Nasl - Na_Bsl) - koff_na * Na_Bsl
Component Cytosolic_Ca_Buffers
  values: Tn_CL = 0.00877319 mM, Tn_CHc = 0.107828 mM, Tn_CHm = 0.01524 mM, CaM = 0.000291192 mM, Myo_c = 0.00129875 mM, Myo_m = 0.138198 mM, SRB = 0.00214316 mM
  d(Tn_CL)/dtime = kon_tncl * Ca_i * (Bmax_TnClow - Tn_CL) - koff_tncl * Tn_CL
  d(Tn_CHc)/dtime = kon_tnchca * Ca_i * (Bmax_TnChigh - Tn_CHc - Tn_CHm) - koff_tnchca * Tn_CHc
  d(Tn_CHm)/dtime = kon_tnchmg * Mgi * (Bmax_TnChigh - Tn_CHc - Tn_CHm) - koff_tnchmg * Tn_CHm
  d(CaM)/dtime = kon_cam * Ca_i * (Bmax_CaM - CaM) - koff_cam * CaM
  d(Myo_c)/dtime = kon_myoca * Ca_i * (Bmax_myosin - Myo_c - Myo_m) - koff_myoca * Myo_c
  d(Myo_m)/dtime = kon_myomg * Mgi * (Bmax_myosin - Myo_c - Myo_m) - koff_myomg * Myo_m
  d(SRB)/dtime = kon_sr * Ca_i * (Bmax_SR - SRB) - koff_sr * SRB
  J_CaB_cytosol = kon_tncl * Ca_i * (Bmax_TnClow - Tn_CL) - koff_tncl * Tn_CL + kon_tnchca * Ca_i * (Bmax_TnChigh - Tn_CHc - Tn_CHm) - koff_tnchca * Tn_CHc + kon_tnchmg * Mgi * (Bmax_TnChigh - Tn_CHc - Tn_CHm) - koff_tnchmg * Tn_CHm + kon_cam * Ca_i * (Bmax_CaM - CaM) - koff_cam * CaM + kon_myoca * Ca_i * (Bmax_myosin - Myo_c - Myo_m) - koff_myoca * Myo_c + kon_myomg * Mgi * (Bmax_myosin - Myo_c - Myo_m) - koff_myomg * Myo_m + kon_sr * Ca_i * (Bmax_SR - SRB) - koff_sr * SRB
Component Junctional_and_SL_Ca_Buffers
  values: SLL_j = 0.00956636 mM, SLL_sl = 0.111036 mM, SLH_j = 0.00734789 mM, SLH_sl = 0.0729738 mM
  d(SLL_j)/dtime = kon_sll * Ca_j * (Bmax_SLlowj - SLL_j) - koff_sll * SLL_j
  d(SLL_sl)/dtime = kon_sll * Ca_sl * (Bmax_SLlowsl - SLL_sl) - koff_sll * SLL_sl
  d(SLH_j)/dtime = kon_slh * Ca_j * (Bmax_SLhighj - SLH_j) - koff_slh * SLH_j
  d(SLH_sl)/dtime = kon_slh * Ca_sl * (Bmax_SLhighsl - SLH_sl) - koff_slh * SLH_sl
  J_CaB_junction = kon_sll * Ca_j * (Bmax_SLlowj - SLL_j) - koff_sll * SLL_j + kon_slh * Ca_j * (Bmax_SLhighj - SLH_j) - koff_slh * SLH_j
  J_CaB_sl = kon_sll * Ca_sl * (Bmax_SLlowsl - SLL_sl) - koff_sll * SLL_sl + kon_slh * Ca_sl * (Bmax_SLhighsl - SLH_sl) - koff_slh * SLH_sl
Component SR_Ca_Concentrations
  values: Csqn_b = 1.24299 mM, Ca_sr = 0.01 mM
  d(Csqn_b)/dtime = kon_csqn * Ca_sr * (Bmax_Csqn - Csqn_b) - koff_csqn * Csqn_b
  d(Ca_sr)/dtime = J_serca - (J_SRleak * Vmyo / Vsr + J_SRCarel) - (kon_csqn * Ca_sr * (Bmax_Csqn - Csqn_b) - koff_csqn * Csqn_b)
Component Na_Concentrations
  values: Na_j = 9.06 mM, Na_sl = 9.06 mM, Na_i = 9.06 mM
  I_Na_tot_junc = I_Na_junc + I_nabk_junc + 3 * I_ncx_junc + 3 * I_nak_junc + I_CaNa_junc
  I_Na_tot_sl = I_Na_sl + I_nabk_sl + 3 * I_ncx_sl + 3 * I_nak_sl + I_CaNa_sl + I_NaL
  I_Na_tot_sl2 = 3 * I_ncx_sl + 3 * I_nak_sl + I_CaNa_sl
  I_Na_tot_junc2 = 3 * I_ncx_junc + 3 * I_nak_junc + I_CaNa_junc
  d(Na_j)/dtime = (-I_Na_tot_junc) * Cmem / (Vjunc * Frdy) + J_na_juncsl / Vjunc * (Na_sl - Na_j) - dNa_Bj_dt
  d(Na_sl)/dtime = (-I_Na_tot_sl) * Cmem / (Vsl * Frdy) + J_na_juncsl / Vsl * (Na_j - Na_sl) + J_na_slmyo / Vsl * (Na_i - Na_sl) - dNa_Bsl_dt
  d(Na_i)/dtime = J_na_slmyo / Vmyo * (Na_sl - Na_i)
Component K_Concentration
  values: K_i = 120 mM
  I_K_tot = I_to + I_kr + I_ks + I_ki - 2 * I_nak + I_CaK + I_kp
  d(K_i)/dtime = 0
Component Ca_Concentrations
  values: Ca_j = 0.000173748 mM, Ca_sl = 0.000103181 mM, Ca_i = 8.5974e-05 mM
  I_Ca_tot_junc = I_Ca_junc + I_cabk_junc + I_pca_junc - 2 * I_ncx_junc
  I_Ca_tot_sl = I_Ca_sl + I_cabk_sl + I_pca_sl - 2 * I_ncx_sl
  d(Ca_j)/dtime = (-I_Ca_tot_junc) * Cmem / (Vjunc * 2 * Frdy) + J_ca_juncsl / Vjunc * (Ca_sl - Ca_j) - J_CaB_junction + J_SRCarel * Vsr / Vjunc + J_SRleak * Vmyo / Vjunc
  d(Ca_sl)/dtime = (-I_Ca_tot_sl) * Cmem / (Vsl * 2 * Frdy) + J_ca_juncsl / Vsl * (Ca_j - Ca_sl) + J_ca_slmyo / Vsl * (Ca_i - Ca_sl) - J_CaB_sl
  d(Ca_i)/dtime = (-J_serca) * Vsr / Vmyo - J_CaB_cytosol + J_ca_slmyo / Vmyo * (Ca_sl - Ca_i)
Component membrane_potential
  values: V_m = -80.9763 mV
  I_app = {50 if rem(time, 1000) <= 0.5; otherwise 0}
  I_Na_tot = I_Na_tot_junc + I_Na_tot_sl
  I_Cl_tot = I_ClCa + I_Clbk
  I_Ca_tot = I_Ca_tot_junc + I_Ca_tot_sl
  I_tot = I_Na_tot + I_Cl_tot + I_Ca_tot + I_K_tot
  d(V_m)/dtime = -(I_tot - I_app)